Pathway figure: Tracking surface glycans on live cancer cells with single molecule sensitivity
Paper: Tracking surface glycans on live cancer cells with single molecule sensitivity. Hao Jiang, et al. Angew Chem Int Ed Engl. ;54(6):1765-1769. PMC4465920, Figure 1

Caption: (A) Metabolic labeling of sialylated glycans with Ac4ManNAl leads to the incorporation of the alkyne-bearing sialic acid (SiaNAl) into the peripheral position of both N- and O-glycans. (B) Metabolic labeling of mucin-type O-glycans with Ac4GalNAz via the GalNAc salvage pathway leads to the incorporation of the azide tag into the core GalNAc. CuAAC is used to conjugate a probe to this position.
